Schematic diagram of the possible inflammatory response induced by NiCl2
Nickel induces inflammatory activation via NF-κB, MAPKs, IRF3 and NLRP3 inflammasome signaling pathways in macrophages. Hongrui Guo, et al. Aging (Albany NY). 2019 Dec 15;11(23):11659-11672. PMC6932914, F7

Schematic diagram of the possible inflammatory response induced by NiCl2. NiCl2 triggers the transcription of pro-inflammatory cytokines, including IL-1β, IL-6, IL-8, IL-18, TNF-α and INF-β through the NF-κB, MAPKs, IRF3 signaling pathways in the BMDM. And NiCl2 also can induce caspase-1 activation via NRLP3 inflammasome activation. Moreover, NiCl2 induces apoptosis through mitochondrial ROS-mediated pathway, and also, NLRP3 inflammasome activation contributes to the apoptosis.
